Relations of Homo sapiens ZDHHC11 in Comparative Toxicogenomics Database, through Pathway Commons

ZDHHC11 is affected by 1-nitropyrene [PMID 19041380]; Arsenic [PMID 25304211]; Copper [PMID 20971185]; aflatoxin B1 [PMID 27153756]; all-trans-retinoic acid [PMID 23724009]; aristolochic acid A [PMID 33212167]; benzo[a]pyrene [PMID 22316170, 26238291, 27901495]; bisphenol A [PMID 31601247, 31715268]; cobalt dichloride [PMID 19376846]; copper(II) sulfate [PMID 19549813]; cyclosporin A [PMID 27989131]; formaldehyde [PMID 23649840]; fulvestrant [PMID 31601247]; hydrogen peroxide [PMID 20044591]; leflunomide [PMID 28988120]; perfluorooctanoic acid [PMID 36326898]; progesterone [PMID 21540246]; silicon dioxide [PMID 23806026]; sodium arsenite [PMID 29301061]; sulforaphane [PMID 31838189]; theophylline [PMID 18951874]; trichostatin A [PMID 24935251]; urethane [PMID 28818685]; valproic acid [PMID 29154799].